ADRA1A-RGS2 complex
Homo sapiens, CORUM

RGS2 binds directly and selectively to the third intracellular loop of the alpha1A-adrenergic receptor (AR) in vitro, and is recruited by the unstimulated alpha1A-AR to the plasma membrane in cells to inhibit receptor and Gq/11 signaling. This interaction was specific, because RGS2 did not interact with the highly homologous alpha1B- or alpha1D-ARs, and the closely related RGS16 did not interact with any alpha1-ARs. The N terminus of RGS2 was required for association with alpha1A-ARs and inhibition of signaling, and amino acids Lys219, Ser220, and Arg238 within the alpha1A-AR i3 loop were found to be essential for this interaction (PMID: 15917235).

Functions: GTPase activator activity; plasma membrane; G protein-coupled receptor signaling pathway; adrenergic receptor signaling pathway
Cell line: HEK293 cells
Purification: gst pull down; confocal microscopy
Reference: PMID 15917235

Subunits (2):
- RGS2 (regulator of G protein signaling 2): Regulator of G-protein signaling 2
- ADRA1A (adrenoceptor alpha 1A): Alpha-1A adrenergic receptor
